Reaction: H2O + Leu-Cys <-> L-Leucine + L-Cysteine (SABIO-RK)

Arabidopsis thaliana: leucyl aminopeptidase (EC 3.4.11.1), LAP1 (P30184). Source: Defining the cytosolic pathway of glutathione degradation in Arabidopsis thaliana: role of the ChaC/GCG family of ?-glutamyl cyclotransferases as glutathione-degrading enzymes and AtLAP1 as the Cys-Gly peptidase (PMID 25716890).
  - H2O + Leu-Cys => L-Leucine + L-Cysteine; cofactor Mn2+; rate law Michaelis-Menten; recombinant; pH 8, 37 °C; kcat 39.25 ± 9.267 s^-1, Km(Leu-Cys) 0.0024 ± 0.001 M, kcat/Km(Leu-Cys) 1.635e+04 M^-1 s^-1, concentration(Leu-Cys) 5e-05 to 0.008 M, concentration(Mn2+) 0.0001 M, concentration(unknown compound) 0.00067 mg/ml